MNXR199458: (3R)-3-[(carboxylmethyl)amino]fatty acid synthase

Reaction: a crotonyl-[acp] (MNXM1562825) + glycine (MNXM29) + H2O (WATER) = H(+) (MNXM1) + a soluble [acyl-carrier protein] (MNXM740695) + (3R)-3-[(carboxymethyl)amino]butanoate (MNXM745246)
Mass and charge balanced.
Compounds:
- a crotonyl-[acp] (MNXM1562825; metacycM:Crotonyl-ACP), C18H29N3O9PS*2, charge -1, SMILES [*]N[C@@H](COP(=O)([O-])OCC(C)(C)[C@@H](O)C(=O)NCCC(=O)NCCSC(=O)/C=C/C)C([*])=O
- glycine (MNXM29; chebi:57305), C2H5NO2, charge 0, SMILES [NH3+]CC(=O)[O-]
- H2O (WATER; mnx:WATER), H2O, charge 0, SMILES [H]O[H]
- H(+) (MNXM1; mnx:PROTON), H, charge 1, SMILES [H+]
- a soluble [acyl-carrier protein] (MNXM740695; metacycM:ACP), C14H25N3O8PS*2, charge -1, SMILES [*]N[C@@H](COP(=O)([O-])OCC(C)(C)[C@@H](O)C(=O)NCCC(=O)NCCS)C([*])=O
- (3R)-3-[(carboxymethyl)amino]butanoate (MNXM745246; chebi:193081), C6H10NO4, charge -1, SMILES C[C@H](CC(=O)[O-])[NH2+]CC(=O)[O-]
EC numbers: 4.3.2.11 ((3R)-3-[(carboxylmethyl)amino]fatty acid synthase)

The same reaction in each source database:
- MetaCyc RXN-22663: a crotonyl-[acp] + glycine + H2O => (R)-3-[(carboxylmethyl)amino]butanoate + a soluble [acyl-carrier protein] + 2 H+
